# Inositol-tetrakisphosphate 1-kinase (gene ITPK1, UniProt P0C0T1, BMDBP00089)

Organism: Bos taurus
Type: enzyme
EC: 2.7.1.134, 2.7.1.159
General function: Involved in ATP binding
Specific function: Kinase that can phosphorylate various inositol polyphosphate such as Ins(3,4,5,6)P4 or Ins(1,3,4)P3. Phosphorylates Ins(3,4,5,6)P4 at position 1 to form Ins(1,3,4,5,6)P5. This reaction is thought to have regulatory importance, since Ins(3,4,5,6)P4 is an inhibitor of plasma membrane Ca(2+)-activated Cl(-) channels, while Ins(1,3,4,5,6)P5 is not. Also acts as an inositol polyphosphate phosphatase that dephosphorylate Ins(1,3,4,5)P4 and Ins(1,3,4,6)P4 to Ins(1,3,4)P3, and Ins(1,3,4,5,6)P5 to Ins(3,4,5,6)P4. May also act as an isomerase that interconverts the inositol tetrakisphosphate isomers Ins(1,3,4,5)P4 and Ins(1,3,4,6)P4 in the presence of ADP and magnesium. Probably acts as the rate-limiting enzyme of the InsP6 pathway. Modifies TNF-alpha-induced apoptosis by interfering with the activation of TNFRSF1A-associated death domain (By similarity). Also phosphorylates Ins(1,3,4)P3 on O-5 and O-6 to form Ins(1,3,4,6)P4, an essential molecule in the hexakisphosphate (InsP6) pathway. Plays an important role in MLKL-mediated necroptosis. Produces highly phosphorylated inositol phosphates such as inositolhexakisphosphate (InsP6) which bind to MLKL mediating the release of an N-terminal auto-inhibitory region leading to its activation. Essential for activated phospho-MLKL to oligomerize and localize to the cell membrane during necroptosis (By similarity).

## Reactions
Inositol 1,3,4,5,6-pentakisphosphate + ADP => D-Myo-inositol 3,4,5,6-tetrakisphosphate + Adenosine triphosphate
Adenosine triphosphate + Inositol 1,3,4-trisphosphate => ADP + 1D-Myo-inositol 1,3,4,6-tetrakisphosphate
Inositol 1,3,4-trisphosphate + Adenosine triphosphate => Inositol 1,3,4,5-tetraphosphate + ADP

## Pathways
Inositol Metabolism (SMP0087242); Inositol Phosphate Metabolism (SMP0087256)

## Associated metabolites
Magnesium; Inositol 1,3,4,5-tetraphosphate; Inositol 1,3,4-trisphosphate; 1D-Myo-inositol 1,3,4,6-tetrakisphosphate; ADP